4-hydroxybenzoyl-acetyl-CoA (cpd22733) in ModelSEED biochemistry

formula C30H38N7O19P3S, charge -4, mass 929.0; SMILES CC(C)(COP(=O)([O-])OP(=O)([O-])OC[C@H]1O[C@@H](n2cnc3c(N)ncnc32)[C@H](O)[C@@H]1OP(=O)([O-])[O-])[C@@H](O)C(=O)NCCC(=O)NCCSC(=O)CC(=O)c1ccc(O)cc1; InChIKey OVQOJJJXNYHOPR-FUEUKBNZSA-J

Synonyms: p-hydroxybenzoyl-acetyl-CoA

MetaCyc CPD-10600

Formed in:
- ATP + CoA + 4-hydroxybenzoyl-acetate <=> PPi + AMP + 4-hydroxybenzoyl-acetyl-CoA (rxn25873)
- NAD + 3-(4-hydroxyphenyl)-3-hydroxy-propanoyl-CoA <=> NADH + H+ + 4-hydroxybenzoyl-acetyl-CoA (rxn46462)
Consumed in:
- CoA + 4-hydroxybenzoyl-acetyl-CoA <=> Acetyl-CoA + 4-Hydroxybenzoyl-CoA (rxn25874)